Pathway figure: CGAS/STING Pathway: A Novel Target for Cancer Therapy
Paper: The cGAS/STING Pathway: A Novel Target for Cancer Therapy. Yu Gan, et al. Front Immunol. 2021;12:795401. PMC8761794, F2
Text mining of the figure suggests these Homo sapiens genes: CGAS, SLC19A1, CXCL10, CXCL11, NOS2, TNF

Caption: Antitumor mechanism of cGAS-STING pathway. cGAS-STING signaling exerts antitumor functions in cancer cells in an autonomous and non-autonomous manner. On the one hand, OIS secretes SASP in response to oncogenic stimuli to prevent cell proliferation, and activation of the STING signaling pathway in tumor cells may also promote apoptosis in tumor cells. On the other hand, STING activation in tumor cells promotes downstream type I IFN transcription and allows cross-talk between tumor and neighboring immune cells to modulate antitumor immunity. DCs can capture tumor-associated antigens and subsequently initiate tumor-killing by CD8+ T cells. Macrophages can produce TNF-α and express high levels of CxCl10, CxCl11, NOS2 and other molecules. Stromal cells can also be effective against tumor angiogenesis by expressing IFN-β. Created with BioRender.com.
